SEED subsystem: Propionyl-CoA to Succinyl-CoA Module

A scenario is the conversion of a defined substrate into a defined product. Each reaction list is pooled over the scenarios named above it and their alternative paths, so a single conversion may use only some of its reactions.

Scenario: PropanoylCoA to SuccinylCoA
  L-methylmalonyl-CoA <=> Succinyl-CoA (EC 5.4.99.2)
  L-methylmalonyl-CoA <=> D-methylmalonyl-CoA (EC 5.1.99.1)
  H+ + D-methylmalonyl-CoA => CO2 + Propionyl-CoA (EC 4.1.1.41, 4.1.1.94, 7.2.4.3)
  ATP + Propionyl-CoA + H2CO3 <=> ADP + Phosphate + H+ + D-methylmalonyl-CoA (EC 6.4.1.3)